UTY (Homo sapiens): relations recorded in Comparative Toxicogenomics Database

UTY is affected by 8-Br-cAMP [PMID 22079614]; FR900359 [PMID 37730182]; N(alpha)-methyl-L-tryptophan [PMID 31054353]; Resveratrol [PMID 23557933]; aflatoxin B1 [PMID 27153756, 30157460]; arsenite(3-) [PMID 23974009]; benzo[a]pyrene [PMID 17879257, 22228805, 27901495]; methyl methanesulfonate [PMID 23649840]; paracetamol [PMID 26690555]; pentanal [PMID 26079696]; potassium chromate [PMID 22714537]; succimer [PMID 26378955]; trichostatin A [PMID 28542535].